Kinetic measurements of one enzymatic reaction
Cohnella laeviribosi: D-lyxose ketol-isomerase (EC 5.3.1.15), A3E7Z6. Source: Characterization of a novel D-lyxose isomerase from Cohnella laevoribosii RI-39 sp. nov (PMID 17189362).
  - forward direction; cofactor Mn2+; rate law Michaelis-Menten; recombinant; pH 6.5, 70 °C; kcat/Km(D-Mannose) 1400 ± 100 M^-1 s^-1, concentration(Mn2+) 0.001 M, Vmax 0.002197 ± 0.0001233 mol s^-1 g^-1, Km(D-Mannose) 0.034 ± 0.0011 M, concentration(D-Mannose) 0 to 0.02 M, kcat 46.1 ± 2.6 s^-1

Reaction: D-Mannose <-> D-Fructose (SABIO-RK)
MetaNetX Reaction: MNXR147096